RDH10-AS1 (Homo sapiens): relations recorded in Comparative Toxicogenomics Database

RDH10-AS1 is affected by 2-palmitoylglycerol [PMID 37199045].